A Connection Between MAPK Pathways and Circadian Clocks
A Connection Between MAPK Pathways and Circadian Clocks. Renato M. de Paula, et al. Cell Cycle. ;7(17):2630-2634. PMC2577295, F2

A working model of the flow of information through the OS pathway from the environment and the clock in Neurospora. Acute osmotic shock signals through the sensor histidine kinase OS-1, and maybe other histidine kinases, to regulate the OS MAPK pathway and the levels of OS-2 phosphorylation and activity. The signal is passed from OS-1 to the histidine phosphotransferase HPT-1, and then from HPT-1 to the response regulator RRG-1. This results in activation of the MAPK pathway and phosphorylation of OS-2. Phospho-OS-2 is predicted to regulate downstream effector kinases, transcription factors, proteins involved in chromatin remodeling, and translation factors. Osmotic shock results in an acute response in the target genes, including ccg-1, at any time of the day. In constant growth conditions, the FRQ/WCC oscillator (FWO) signals to the same pathway at or before RRG-1 to regulate rhythmic phosphorylation of OS-2 and rhythmic expression of downstream genes, such as ccg-1. Some details of the flow of information through the pathway are not completely understood and arrows to and within the OS pathway are intended to represent passage of information, not activation or repression of activity.
